Automatic matches of the figure's words to Homo sapiens gene names (unchecked): BMX, GAL, TH

Caption: Expression profile analysis of key genes in the GSL biosynthesis pathway in B42OE, B42WT, and B42CR. (A–B) Expression profile analysis of MYB TFs regulating GSL biosynthesis in B42OE, B42WT, and B42CR. (C–F) Expression profile analysis of the GSL pathway genes. (G) The biosynthetic pathway of glucotropaeolin/2-methylpropyl GSL/glucocochlaurin. (H) The biosynthetic pathway of gluconasturtiin. (I) The model of BoHY5 regulating the expression of key genes in GSL biosynthesis.Note: The involvement and function of genes marked with a question mark (“?”) remains to be explored in broccoli
Paper: Transcriptome reveals the role of ELONGATED HYPOCOTYL 5 in the regulation of glucosinolate metabolism in broccoli. Wenzheng Gao, et al. Food Chem (Oxf). 2025 Dec;11(NA). PMC12182320, F1
Pathway figure: Expression profile analysis of key genes in the GSL biosynthesis pathway in B42OE, B42WT, and B42CR
